MNXR169331: N-acetyl-demethylphosphinothricin P-methyltransferase

Reaction: S-adenosyl-L-homocysteine + 5'-deoxyadenosine + N-acetyl-L-phosphinothricin + A + L-methionine = AH2 + 2 S-adenosyl-L-methionine + N-acetyl-demethyl-L-phosphinothricin
Not balanced or not checked.
EC numbers: 2.1.1.326 (N-acetyl-demethylphosphinothricin P-methyltransferase)

The same reaction in each source database:
- Rhea 49128: N-acetyl-demethyl-L-phosphinothricin + AH2 + 2 S-adenosyl-L-methionine = N-acetyl-L-phosphinothricin + 5'-deoxyadenosine + L-methionine + A + S-adenosyl-L-homocysteine + 2 H(+)
